Events in order:
1. Molecular initiating event: Increase, Uncoupling of photophosphorylation [cellular level]
2. Key event: Decrease, ATP production [cellular level]
3. Key event: Decrease, Chlorophyll synthesis [cellular level]
4. Key event: Decrease, Light harvest capacity [cellular level]
5. Key event: Decrease, Photosynthesis [cellular level]
6. Key event: Decrease, Glycolysis [cellular level]
7. Key event: Oxidative phosphorylation, decreased [cellular level]
8. Key event: Mitochondrial ATP production, decreased [cellular level]
9. Key event: Decrease, Leaf cell mitosis [tissue level]
10. Key event: Decrease, Leaf development [organ level]
11. Adverse outcome: Decrease, Growth [individual level]

Causal links:
- Increase, Uncoupling of photophosphorylation -> Decrease, ATP production (adjacent, evidence high)
- Decrease, ATP production -> Decrease, Chlorophyll synthesis (adjacent, evidence low)
- Decrease, Chlorophyll synthesis -> Decrease, Light harvest capacity (adjacent, evidence high)
- Decrease, Light harvest capacity -> Decrease, Photosynthesis (adjacent, evidence high)
- Decrease, Photosynthesis -> Decrease, Glycolysis (adjacent, evidence moderate)
- Decrease, Glycolysis -> Oxidative phosphorylation, decreased (adjacent, evidence high)
- Oxidative phosphorylation, decreased -> Mitochondrial ATP production, decreased (adjacent, evidence high)
- Mitochondrial ATP production, decreased -> Decrease, Leaf cell mitosis (adjacent, evidence moderate)
- Decrease, Leaf cell mitosis -> Decrease, Leaf development (adjacent, evidence high)
- Decrease, Leaf development -> Decrease, Growth (adjacent)

Prototypical stressors: 3,5-Dichlorophenol (CAS 591-35-5)

Taxa (evidence): Lemna minor (moderate), Lemna gibba (moderate)
Life stages: Development (high)
Sex: Unspecific (high)

Name: Reduction in photophosphorylation leading to growth inhibition in aquatic plants
Adverse outcome pathway 245, AOP-Wiki

Abstract:
Uncouplers of photophosphorylation have been identified as portent growth inhibitors of primer producers (e.g. aquatic plants) in aquatic ecosystem. This AOP causally links the uncoupling of photophosphorylation by organic compounds (e.g. 3,5-dichlorophenol) as the molecular initiating event and growth inhibition as the adverse outcome using the duckweed Lemna minor as a model.

Regulatory relevance (Decrease, Growth):
Growth is a regulatory relevant chronic toxicity endpoint for almost all organisms. Multiple OECD test guidelines have included growth either as a main endpoint of concern, or as an additional endpoint to be considered in the toxicity assessments. Relevant test guidelines include, but not only limited to:
-Test No. 201: Freshwater Alga and Cyanobacteria, Growth Inhibition Test
-Test No. 208: Terrestrial Plant Test: Seedling Emergence and Seedling Growth Test
-Test No. 211: Daphnia magna Reproduction Test
-Test No. 212: Fish, Short-term Toxicity Test on Embryo and Sac-Fry Stages
-Test No. 215: Fish, Juvenile Growth Test
-Test No. 221: Lemna sp. Growth Inhibition Test
-Test No. 228: Determination of Developmental Toxicity to Dipteran Dung Flies (Scathophaga stercoraria L. (Scathophagidae), Musca autumnalis De Geer (Muscidae))
-Test No. 241: The Larval Amphibian Growth and Development Assay (LAGDA)
-Test No. 407: Repeated Dose 28-day Oral Toxicity Study in Rodents
-Test No. 408: Repeated Dose 90-Day Oral Toxicity Study in Rodents
-Test No. 416: Two-Generation Reproduction Toxicity
-Test No. 422: Combined Repeated Dose Toxicity Study with the Reproduction/Developmental Toxicity Screening Test
-Test No. 443: Extended One-Generation Reproductive Toxicity Study
-Test No. 453: Combined Chronic Toxicity/Carcinogenicity Studies